Pathway figure: MYC Is an Early Response Regulator of Human Adipogenesis in Adipose Stem Cells
Paper: MYC Is an Early Response Regulator of Human Adipogenesis in Adipose Stem Cells. Chad Deisenroth, et al. PLoS One. 2014;9(12):e114133. PMC4250176, F6
Possible Homo sapiens genes, matched automatically to the figure's text: AN, ILK, PTEN

Caption: ASC differentiation was initiated for 72 hours for pooled MYC siRNA or non-targeting (NT) control samples and global gene expression patterns determined by mircroarray. A network representation of the MetaCore pathway maps identifies closely related clusters of major biological processes perturbed by MYC knockdown. Here, edges reflect the intrinsic structure of the MetaCore ontology, and functional pathways are shown if they are enriched in up regulated (red) or down regulated (blue) genes. The size of the circles corresponds to the percentage of genes identified in each indicated pathway. The color intensity reflects the FDR adjusted p-value assigned to the category.
